Caption: Model of NAT10 function in HCC progression. The model illustrates the functional mechanisms of NAT10 in HCC progression through mRNA ac4C modification of SMAD3. Elevated NAT10 expression stabilizes SMAD3 mRNA via ac4C modification, facilitating tumor progression. Additionally, NAT10 facilitates the activation of the TGF‐β signaling pathway, which contributes to the EMT and inhibits anoikis. Furthermore, the small‐molecule inhibitor NAT10‐2023 disrupts NAT10's interaction with RNA, thereby reducing RNA ac4C modification levels and suppressing HCC progression
Paper: Targeting NAT10 Inhibits Hepatocarcinogenesis via ac4C‐Mediated SMAD3 mRNA Stability. Yigan Zhang, et al. Exploration (Beijing). 2025 Dec;5(6). PMC12752639, F9
Pathway figure: NAT10 function in HCC progression
